Curated chemical-gene interactions, Comparative Toxicogenomics Database
Organism: Homo sapiens

Interactions in context:
- the compound binds to and results in decreased activity of MMP12 protein (PMID 17269766)

Effects on cell and tissue processes:
- the compound results in increased cell death, in K562 Cells (PMID 27099147)

Compound: acetohydroxamic acid (MeSH C006358)
